Organism: Mus musculus

Ligands in cell-cell communication lists:
1. Pdgfa (Platelet-derived growth factor subunit A): listed by Baccin 2020, Cain 2020, CellChatDB v2, CellTalkDB, ConnectomeDB2025, Ding 2016, LIANA mouse consensus, NicheNet v1, OmniPath ligrecextra, Skelly 2018, Yuzwa 2016; PDGF signalling; secreted signaling; inferred from the human pair; stimulation; GrowthFactor; secreted ligand; curators' verdict: correct; PMID 15207812, 15207811, 2544881, 7679113, 21071413, 25241761, 11297552, 11803579, 15767546, 28267575, 23331499, 9739761
2. Pdgfc (Platelet-derived growth factor C): listed by Baccin 2020, Cain 2020, CellChatDB v2, CellTalkDB, ConnectomeDB2025, Ding 2016, LIANA mouse consensus, NicheNet v1, OmniPath ligrecextra, Skelly 2018, Yuzwa 2016; PDGF signalling; secreted signaling; inferred from the human pair; stimulation; GrowthFactor; secreted ligand; curators' verdict: correct; PMID 15207812, 10806482, 11297552, 11342471, 21071413, 15207811, 20534510, 28267575, 18988627, 23331499, 9739761
3. Pdgfb (Platelet-derived growth factor subunit B): listed by Baccin 2020, Cain 2020, CellChatDB v2, CellTalkDB, ConnectomeDB2025, Ding 2016, NicheNet v1, Skelly 2018, Yuzwa 2016; PDGF signalling; secreted signaling; inferred from the human pair; GrowthFactor; secreted ligand; curators' verdict: correct; PMID 15207812, 15207811, 2544881
4. Pdgfd (Platelet-derived growth factor D): listed by Baccin 2020, Cain 2020, CellTalkDB, OmniPath ligrecextra, Skelly 2018; stimulation; GrowthFactor; secreted ligand; curators' verdict: irrelevant; PMID 29410092, 32196115
5. A0A0R4IZW4: listed by OmniPath ligrecextra; stimulation; PMID 15207811, 7679113, 16189514, 21071413, 2544881, 11297552, 15207812, 9677323, 10806482, 11331882, 15767546, 28267575, 18988627, 23331499, 9739761, 11803579
6. Dsg2 (Desmoglein-2): listed by NicheNet v1; predicted
7. Pik3cb (Phosphatidylinositol 4,5-bisphosphate 3-kinase catalytic subunit beta isoform): listed by NicheNet v1; predicted
8. Vegfa (Vascular endothelial growth factor A, long form): listed by NicheNet v1; predicted

Receptor: Pdgfra
Protein name: Platelet-derived growth factor receptor alpha